CMP-3-deoxy-D-manno-octulosonate biosynthesis in Salmonella enteritidis PT4 (strain P125109)

Class: Nucleotide-sugar biosynthesis

Sub-pathway: CMP-3-deoxy-D-manno-octulosonate from 3-deoxy-D-manno-octulosonate and CTP
Step 1 of 1: 3-deoxy-manno-octulosonate cytidylyltransferase, gene kdsB (SEN0892), UniProt B5QZC2, EC 2.7.7.38
  3-deoxy-alpha-D-manno-oct-2-ulosonate + CTP = CMP-3-deoxy-beta-D-manno-octulosonate + diphosphate [RHEA:23448]
  Location: Cytoplasm
  Evidence for the pathway: by sequence model
